# Cellular senescence - Homo sapiens (human)
KEGG pathway hsa04218
Organism: Homo sapiens (human) (Eukaryotes > Animals > Mammals > Primates)
Class: Cellular Processes > Cell growth and death

Cellular senescence is a state of irreversible cellular arrest and can be triggered by a number of factors, such as telomere shortening, oncogene activation, irradiation, DNA damage and oxidative stress. It is characterized by enlarged flattened morphology, senescence-associated beta-galactosidase (SA-b-gal) activity, secretion of inflammatory cytokines, growth factors and matrix metalloproteinases, as part of the senescence-associated secretory phenotype (SASP). Cellular senescence is functionally associated with many biological processes including aging, tumor suppression, placental biology, embryonic development, and wound healing.

Interactions and regulation:
* Key: -> activation, -| inhibition, => induced expression, =| repressed expression, --- binding, -+- dissociation, ..> indirect effect, -/- lost interaction, ... state change.
* TGFB1/TGFB2/TGFB3 -> TGFBR1/TGFBR2
* TGFBR1/TGFBR2 -> SMAD2/SMAD3
* SMAD2/SMAD3 => CDKN2B
* CDKN2B -| the complex of CDK4/CDK6 + CCND1/CCND2/CCND3
* the complex of CDK4/CDK6 + CCND1/CCND2/CCND3 -| RB1/RBL1/RBL2 (phosphorylation)
* RB1/RBL1/RBL2 -| E2F1 group (E2F1, E2F2, E2F3, E2F4, E2F5)
* E2F1 group => MYBL2; FOXM1
* MYBL2 --- LIN54 group (LIN54, LIN9, LIN37, RBBP4, LIN52)
* FOXM1 --- LIN54 group
* CDK4/CDK6 --- CCND1/CCND2/CCND3
* HLA-A group (HLA-A, HLA-B, HLA-C, HLA-E, HLA-F, HLA-G) --- KIR2DL4
* PIK3CA group (PIK3CA, PIK3CB, PIK3CD, PIK3R1, PIK3R2, PIK3R3, P3R3URF-PIK3R3) -| FOXO1/FOXO3 (indirect effect)
* FOXO1/FOXO3 --- SMAD2/SMAD3
* the complex of KIR2DL4 + HLA-A group => CDKN1A (indirect effect)
* CDKN1A -| the complex of CDK2 + CCNE1/CCNE2
* the complex of CDK2 + CCNE1/CCNE2 -| RB1/RBL1/RBL2 (phosphorylation)
* SIRT1 -| FOXO3
* FOXO3 => CDKN1A
* CDKN1A -| the complex of CDK2 + CCNA2/CCNA1; the complex of CDK2 + CCNE1/CCNE2; the complex of CDK4/CDK6 + CCND1/CCND2/CCND3
* the complex of CDK4/CDK6 + CCND1/CCND2/CCND3 -| RB1/RBL1/RBL2 (phosphorylation)
* the complex of CDK2 + CCNE1/CCNE2 -| RB1/RBL1/RBL2 (phosphorylation)
* the complex of CDK2 + CCNA2/CCNA1 -> MYBL2 (phosphorylation)
* PTEN -| Phosphatidylinositol-3,4,5-trisphosphate
* Phosphatidylinositol-3,4,5-trisphosphate -> AKT3/AKT1/AKT2
* AKT3/AKT1/AKT2 -| FOXO3; TSC1/TSC2 (phosphorylation)
* TSC1/TSC2 -| RHEB
* RHEB -> MTOR
* MTOR -> TP53 (indirect effect)
* TP53 => CDKN1A
* the complex of SMAD2/SMAD3 + FOXO1/FOXO3 => CDKN1A
* CDK2 --- CCNE1/CCNE2
* RRAS2 group (RRAS2, MRAS, HRAS, KRAS, NRAS, RRAS) -> PIK3CA group; RASSF5; RAF1; CDKN2A
* RRAS2 group -> Hydroxyl radical/Hydrogen peroxide
* PIK3CA group -> Phosphatidylinositol-3,4,5-trisphosphate
* RASSF5 -> HIPK3 group (HIPK3, HIPK4, HIPK1, HIPK2); PPP1CA/PPP1CB/PPP1CC
* HIPK3 group -> TP53 (phosphorylation)
* PPP1CA/PPP1CB/PPP1CC -> RB1/RBL1/RBL2 (dephosphorylation)
* RAF1 -> MAP2K1/MAP2K2 (phosphorylation)
* MAP2K1/MAP2K2 -> MAPK1/MAPK3 (phosphorylation)
* MAPK1/MAPK3 -> ETS1; MAPK14 group (MAPK14, MAPK11, MAPK13, MAPK12) (phosphorylation)
* ETS1 => CDKN2A
* CDKN2A -| the complex of CDK4/CDK6 + CCND1/CCND2/CCND3
* MAPK14 group -> TP53; CDKN2A (phosphorylation)
* TP53 -> GADD45G/GADD45A/GADD45B
* GADD45G/GADD45A/GADD45B -| the complex of CDK1 + CCNB3/CCNB1/CCNB2
* CDKN2A -| MDM2
* MDM2 -| TP53
* Hydroxyl radical/Hydrogen peroxide -> MAP2K3/MAP2K6
* MAP2K3/MAP2K6 -> MAPK14 group (phosphorylation)
* MYC -> CDKN2A
* the complex of RASSF5 + FBXW11/BTRC -| MDM2
* the complex of MRE11 + RAD50 + NBN --- RAD50
* the complex of MRE11 + RAD50 + NBN -> ATM (phosphorylation)
* ATM -| SQSTM1
* ATM -> CHEK2 (phosphorylation)
* CHEK2 -> TP53 (phosphorylation)
* SQSTM1 -| GATA4
* GATA4 => TRAF3IP2; IL1A
* IL1A -> NFKB1/RELA (indirect effect)
* TRAF3IP2 -> NFKB1/RELA (indirect effect)
* the complex of RAD9B/RAD9A + RAD1 + HUS1 --- RAD1
* the complex of RAD9B/RAD9A + RAD1 + HUS1 -> ATR (phosphorylation)
* ATR -> CHEK1 (phosphorylation)
* ATR -| SQSTM1
* CHEK1 -> TP53 (phosphorylation)
* CHEK1 -| CDC25A (phosphorylation)
* CDC25A -> the complex of CDK1 + CCNB3/CCNB1/CCNB2; the complex of CDK2 + CCNE1/CCNE2; the complex of CDK4/CDK6 + CCND1/CCND2/CCND3
* the complex of CDK2 + CCNE1/CCNE2 -| RB1/RBL1/RBL2 (phosphorylation)
* the complex of CDK4/CDK6 + CCND1/CCND2/CCND3 -| RB1/RBL1/RBL2 (phosphorylation)
* SIRT1 -| TP53
* CDK2 --- CCNA2/CCNA1
* CDK1 --- CCNB3/CCNB1/CCNB2
* Sirolimus -| MTOR
* MTOR -| EIF4EBP1 (phosphorylation)
* MAPKAPK2 -| ZFP36L1/ZFP36L2 (phosphorylation)
* Calcium cation -> CALML6 group (CALML6, CALML5, CALM1, CALM2, CALM3, CALML3, CALML4); CAPN1/CAPN2
* CAPN1/CAPN2 -> IL1A
* CALML6 group -> PPP3CA group (PPP3CA, PPP3CB, PPP3CC, PPP3R1, PPP3R2)
* PPP3CA group -> NFATC1 group (NFATC1, NFATC2, NFATC3, NFATC4) (dephosphorylation)
* SLC25A4 group (SLC25A4, SLC25A5, SLC25A6, SLC25A31) --- the complex of SLC25A4 group + VDAC1/VDAC2/VDAC3 + PPID

Genes:
* AKT3 (10000): AKT serine/threonine kinase 3 [K04456; EC 2.7.11.1]
* RAD50 (10111): RAD50 double strand break repair protein [K10866; EC 3.6.-.-]
* HIPK3 (10114): homeodomain interacting protein kinase 3 [K08826; EC 2.7.11.1]
* CDK2 (1017): cyclin dependent kinase 2 [K02206; EC 2.7.11.22]
* CDK4 (1019): cyclin dependent kinase 4 [K02089; EC 2.7.11.22]
* CDK6 (1021): cyclin dependent kinase 6 [K02091; EC 2.7.11.22]
* CDKN1A (1026): cyclin dependent kinase inhibitor 1A [K06625]
* CDKN2A (1029): cyclin dependent kinase inhibitor 2A [K06621]
* CDKN2B (1030): cyclin dependent kinase inhibitor 2B [K04685]
* TRAF3IP2 (10758): TRAF3 interacting protein 2 [K21124]
* GADD45G (10912): growth arrest and DNA damage inducible gamma [K04402]
* P3R3URF-PIK3R3 (110117499): P3R3URF-PIK3R3 readthrough [K02649]
* CHEK1 (1111): checkpoint kinase 1 [K02216; EC 2.7.11.1]
* CHEK2 (11200): checkpoint kinase 2 [K06641; EC 2.7.11.1]
* LIN54 (132660): lin-54 DREAM MuvB core complex component [K21776]
* MAPK14 (1432): mitogen-activated protein kinase 14 [K04441; EC 2.7.11.24]
* RAD9B (144715): RAD9 checkpoint clamp component B [K10995]
* HIPK4 (147746): homeodomain interacting protein kinase 4 [K08826; EC 2.7.11.1]
* CALML6 (163688): calmodulin like 6 [K02183]
* GADD45A (1647): growth arrest and DNA damage inducible alpha [K04402]
* E2F1 (1869): E2F transcription factor 1 [K06620, K17454]
* E2F2 (1870): E2F transcription factor 2 [K09389]
* E2F3 (1871): E2F transcription factor 3 [K06620]
* E2F4 (1874): E2F transcription factor 4 [K04682]
* E2F5 (1875): E2F transcription factor 5 [K04682]
* EIF4EBP1 (1978): eukaryotic translation initiation factor 4E binding protein 1 [K07205]
* HIPK1 (204851): homeodomain interacting protein kinase 1 [K08826; EC 2.7.11.1]
* AKT1 (207): AKT serine/threonine kinase 1 [K04456; EC 2.7.11.1]
* AKT2 (208): AKT serine/threonine kinase 2 [K04456; EC 2.7.11.1]
* ETS1 (2113): ETS proto-oncogene 1, transcription factor [K02678]
* RRAS2 (22800): RAS related 2 [K07830]
* MRAS (22808): muscle RAS oncogene homolog [K07831]
* FOXM1 (2305): forkhead box M1 [K09406]
* FOXO1 (2308): forkhead box O1 [K07201]
* FOXO3 (2309): forkhead box O3 [K09408]
* FBXW11 (23291): F-box and WD repeat domain containing 11 [K03362]
* SIRT1 (23411): sirtuin 1 [K11411; EC 2.3.1.286]
* MTOR (2475): mechanistic target of rapamycin kinase [K07203; EC 2.7.11.1]
* GATA4 (2626): GATA binding protein 4 [K09183]
* LIN9 (286826): lin-9 DREAM MuvB core complex component [K21773]
* HIPK2 (28996): homeodomain interacting protein kinase 2 [K08826; EC 2.7.11.1]
* SLC25A4 (291): solute carrier family 25 member 4 [K05863]
* SLC25A5 (292): solute carrier family 25 member 5 [K05863]
* SLC25A6 (293): solute carrier family 25 member 6 [K05863]
* HLA-A (3105): major histocompatibility complex, class I, A [K06751]
* HLA-B (3106): major histocompatibility complex, class I, B [K06751]
* HLA-C (3107): major histocompatibility complex, class I, C [K06751]
* HLA-E (3133): major histocompatibility complex, class I, E [K06751]
* HLA-F (3134): major histocompatibility complex, class I, F [K06751]
* HLA-G (3135): major histocompatibility complex, class I, G [K06751]
* HRAS (3265): HRas proto-oncogene, GTPase [K02833]
* HUS1 (3364): HUS1 checkpoint clamp component [K10903]
* IGFBP3 (3486): insulin like growth factor binding protein 3 [K10138]
* IL1A (3552): interleukin 1 alpha [K04383]
* IL6 (3569): interleukin 6 [K05405]
* CXCL8 (3576): C-X-C motif chemokine ligand 8 [K10030]
* ITPR1 (3708): inositol 1,4,5-trisphosphate receptor type 1 [K04958]
* ITPR2 (3709): inositol 1,4,5-trisphosphate receptor type 2 [K04959]
* ITPR3 (3710): inositol 1,4,5-trisphosphate receptor type 3 [K04960]
* KIR2DL4 (3805): killer cell immunoglobulin like receptor, two Ig domains and long cytoplasmic tail 4 [K24231]
* KRAS (3845): KRAS proto-oncogene, GTPase [K07827]
* SMAD2 (4087): SMAD family member 2 [K04500]
* SMAD3 (4088): SMAD family member 3 [K04500, K23605]
* MDM2 (4193): MDM2 proto-oncogene [K06643; EC 2.3.2.27]
* MRE11 (4361): MRE11 double strand break repair nuclease [K10865]
* MYBL2 (4605): MYB proto-oncogene like 2 [K21769]
* MYC (4609): MYC proto-oncogene, bHLH transcription factor [K04377]
* GADD45B (4616): growth arrest and DNA damage inducible beta [K04402]
* NBN (4683): nibrin [K10867]
* ATM (472): ATM serine/threonine kinase [K04728; EC 2.7.11.1]
* NFATC1 (4772): nuclear factor of activated T cells 1 [K04446]
* NFATC2 (4773): nuclear factor of activated T cells 2 [K04446, K17332]
* NFATC3 (4775): nuclear factor of activated T cells 3 [K04446, K17333]
* NFATC4 (4776): nuclear factor of activated T cells 4 [K04446, K17334]
* NFKB1 (4790): nuclear factor kappa B subunit 1 [K02580]
* NRAS (4893): NRAS proto-oncogene, GTPase [K07828]
* SERPINE1 (5054): serpin family E member 1 [K03982]
* CALML5 (51806): calmodulin like 5 [K02183]
* PIK3CA (5290): phosphatidylinositol-4,5-bisphosphate 3-kinase catalytic subunit alpha [K00922; EC 2.7.1.153]
* PIK3CB (5291): phosphatidylinositol-4,5-bisphosphate 3-kinase catalytic subunit beta [K00922; EC 2.7.1.153]
* PIK3CD (5293): phosphatidylinositol-4,5-bisphosphate 3-kinase catalytic subunit delta [K00922; EC 2.7.1.153]
* PIK3R1 (5295): phosphoinositide-3-kinase regulatory subunit 1 [K02649]
* PIK3R2 (5296): phosphoinositide-3-kinase regulatory subunit 2 [K02649]
* ATR (545): ATR checkpoint kinase [K06640; EC 2.7.11.1]
* PPID (5481): peptidylprolyl isomerase D [K05864; EC 5.2.1.8]
* TRPM7 (54822): transient receptor potential cation channel subfamily M member 7 [K04982; EC 2.7.11.1]
* PPP1CA (5499): protein phosphatase 1 catalytic subunit alpha [K06269; EC 3.1.3.16]
* PPP1CB (5500): protein phosphatase 1 catalytic subunit beta [K06269; EC 3.1.3.16]
* PPP1CC (5501): protein phosphatase 1 catalytic subunit gamma [K06269; EC 3.1.3.16]
* PPP3CA (5530): protein phosphatase 3 catalytic subunit alpha [K04348; EC 3.1.3.16]
* PPP3CB (5532): protein phosphatase 3 catalytic subunit beta [K04348; EC 3.1.3.16]
* PPP3CC (5533): protein phosphatase 3 catalytic subunit gamma [K04348; EC 3.1.3.16]
* PPP3R1 (5534): protein phosphatase 3 regulatory subunit B, alpha [K06268]
* PPP3R2 (5535): protein phosphatase 3 regulatory subunit B, beta [K06268]
* MAPK1 (5594): mitogen-activated protein kinase 1 [K04371; EC 2.7.11.24]
* MAPK3 (5595): mitogen-activated protein kinase 3 [K04371; EC 2.7.11.24]
* LIN37 (55957): lin-37 DREAM MuvB core complex component [K21774]
* MAPK11 (5600): mitogen-activated protein kinase 11 [K04441; EC 2.7.11.24]
* MAPK13 (5603): mitogen-activated protein kinase 13 [K04441; EC 2.7.11.24]
* MAP2K1 (5604): mitogen-activated protein kinase kinase 1 [K04368; EC 2.7.12.2]
* MAP2K2 (5605): mitogen-activated protein kinase kinase 2 [K04369; EC 2.7.12.2]
* MAP2K3 (5606): mitogen-activated protein kinase kinase 3 [K04432; EC 2.7.12.2]
* MAP2K6 (5608): mitogen-activated protein kinase kinase 6 [K04433; EC 2.7.12.2]
* PTEN (5728): phosphatase and tensin homolog [K01110; EC 3.1.3.16, 3.1.3.48, 3.1.3.67]
* RAD1 (5810): RAD1 checkpoint DNA exonuclease [K02830; EC 3.1.11.2]
* RAD9A (5883): RAD9 checkpoint clamp component A [K10994; EC 3.1.11.2]
* RAF1 (5894): Raf-1 proto-oncogene, serine/threonine kinase [K04366; EC 2.7.11.1]
* RB1 (5925): RB transcriptional corepressor 1 [K06618]
* RBBP4 (5928): RB binding protein 4, chromatin remodeling factor [K10752]
* RBL1 (5933): RB transcriptional corepressor like 1 [K04681]
* RBL2 (5934): RB transcriptional corepressor like 2 [K16332]
* TRPV4 (59341): transient receptor potential cation channel subfamily V member 4 [K04973]
* CCND1 (595): cyclin D1 [K04503]
* RELA (5970): RELA proto-oncogene, NF-kB subunit [K04735]
* RHEB (6009): Ras homolog, mTORC1 binding [K07208]
* RRAS (6237): RAS related [K07829]
* MAPK12 (6300): mitogen-activated protein kinase 12 [K04441; EC 2.7.11.24]
* ZFP36L1 (677): ZFP36 ring finger protein like 1 [K18753]
* ZFP36L2 (678): ZFP36 ring finger protein like 2 [K18753]
* TGFB1 (7040): transforming growth factor beta 1 [K13375]
* TGFB2 (7042): transforming growth factor beta 2 [K13376]
* TGFB3 (7043): transforming growth factor beta 3 [K13377]
* TGFBR1 (7046): transforming growth factor beta receptor 1 [K04674; EC 2.7.11.30]
* TGFBR2 (7048): transforming growth factor beta receptor 2 [K04388; EC 2.7.11.30]
* TP53 (7157): tumor protein p53 [K04451]
* TSC1 (7248): TSC complex subunit 1 [K07206]
* TSC2 (7249): TSC complex subunit 2 [K07207]
* VDAC1 (7416): voltage dependent anion channel 1 [K05862]
* VDAC2 (7417): voltage dependent anion channel 2 [K15040]
* VDAC3 (7419): voltage dependent anion channel 3 [K15041]
* CACNA1D (776): calcium voltage-gated channel subunit alpha1 D [K04851]
* CALM1 (801): calmodulin 1 [K02183]
* CALM2 (805): calmodulin 2 [K02183]
* CALM3 (808): calmodulin 3 [K02183]
* CALML3 (810): calmodulin like 3 [K02183]
* CAPN1 (823): calpain 1 [K01367; EC 3.4.22.52]
* CAPN2 (824): calpain 2 [K03853; EC 3.4.22.53]
* SLC25A31 (83447): solute carrier family 25 member 31 [K05863]
* RASSF5 (83593): Ras association domain family member 5 [K08015]
* PIK3R3 (8503): phosphoinositide-3-kinase regulatory subunit 3 [K02649]
* CCNB3 (85417): cyclin B3 [K05868, K21771]
* SQSTM1 (8878): sequestosome 1 [K14381]
* CCNA2 (890): cyclin A2 [K06627]
* CCNA1 (8900): cyclin A1 [K06627]
* CCNB1 (891): cyclin B1 [K05868]
* CCND2 (894): cyclin D2 [K10151]
* BTRC (8945): beta-transducin repeat containing E3 ubiquitin protein ligase [K03362]
* CCND3 (896): cyclin D3 [K10152]
* CCNE1 (898): cyclin E1 [K06626]
* MCU (90550): mitochondrial calcium uniporter [K20858]
* CCNB2 (9133): cyclin B2 [K05868, K21770]
* CCNE2 (9134): cyclin E2 [K06626]
* LIN52 (91750): lin-52 DREAM MuvB core complex component [K21775]
* CALML4 (91860): calmodulin like 4 [K02183]
* MAPKAPK2 (9261): MAPK activated protein kinase 2 [K04443; EC 2.7.11.1]
* CDK1 (983): cyclin dependent kinase 1 [K02087; EC 2.7.11.22, 2.7.11.23]
* CDC25A (993): cell division cycle 25A [K06645; EC 3.1.3.48]

Compounds on the reference map, across all species:
Hydrogen peroxide; Calcium cation; Phosphatidylinositol-3,4,5-trisphosphate; Sirolimus; Hydroxyl radical

Drugs:
* Tacrolimus (USP/INN); Cyclosporine (USP); Pirfenidone (JAN/USAN/INN); Pimecrolimus (JAN/USAN/INN); Tiplasinin (USAN); Tacrolimus (INN); Aleplasinin (USAN/INN); Voclosporin (JAN/USAN/INN); Ruclosporin (USAN/INN); Berzosertib (USAN/INN); Ceralasertib (JAN/USAN/INN); Edasalonexent (USAN/INN); Zunsemetinib (USAN); Camonsertib (USAN); Adakitug (USAN); Atirmociclib (USAN); Tuvusertib (USAN/INN); Lartesertib (USAN/INN)

Related pathways:
* Calcium signaling pathway; FoxO signaling pathway; Cell cycle; p53 signaling pathway; mTOR signaling pathway

References:
* Munoz-Espin D and Serrano M. Cellular senescence: from physiology to pathology. Nat Rev Mol Cell Biol 15:482-96 (2014) doi:10.1038/nrm3823
* Childs BG et al. Cellular senescence in aging and age-related disease: from mechanisms to therapy. Nat Med 21:1424-35 (2015) doi:10.1038/nm.4000
* Sharpless NE and Sherr CJ. Forging a signature of in vivo senescence. Nat Rev Cancer 15:397-408 (2015) doi:10.1038/nrc3960
* Fridlyanskaya I et al. Senescence as a general cellular response to stress: A mini-review. Exp Gerontol 72:124-8 (2015) doi:10.1016/j.exger.2015.09.021
* Lujambio A. To clear, or not to clear (senescent cells)? That is the question. Bioessays 38 Suppl 1:S56-64 (2016) doi:10.1002/bies.201670910
* Di Mitri D and Alimonti A. Non-Cell-Autonomous Regulation of Cellular Senescence in Cancer. Trends Cell Biol 26:215-26 (2016) doi:10.1016/j.tcb.2015.10.005
* Francica P et al. Senescence as biologic endpoint following pharmacological targeting of receptor tyrosine kinases in cancer. Biochem Pharmacol 126:1-12 (2017) doi:10.1016/j.bcp.2016.08.022
* Bartling B. Cellular senescence in normal and premature lung aging. Z Gerontol Geriatr 46:613-22 (2013) doi:10.1007/s00391-013-0543-3
* Munoz-Espin D et al. Programmed cell senescence during mammalian embryonic development. Cell 155:1104-18 (2013) doi:10.1016/j.cell.2013.10.019
* Herranz N et al. TORn about SASP regulation. Cell Cycle 14:3771-2 (2015) doi:10.1080/15384101.2015.1105694
* Martin N and Bernard D. Calcium signaling and cellular senescence. Cell Calcium S0143-4160(17)30049-0 (2017) doi:10.1016/j.ceca.2017.04.001
* Farfariello V et al. Calcium homeostasis in cancer: A focus on senescence. Biochim Biophys Acta 1853:1974-9 (2015) doi:10.1016/j.bbamcr.2015.03.005
* McCarthy DA et al. Redox control of the senescence regulator interleukin-1alpha and the secretory phenotype. J Biol Chem 288:32149-59 (2013) doi:10.1074/jbc.M113.493841
* Donninger H et al. Ras signaling through RASSF proteins. Semin Cell Dev Biol 58:86-95 (2016) doi:10.1016/j.semcdb.2016.06.007
* Barnoud T et al. The role of the NORE1A tumor suppressor in Oncogene-Induced Senescence. Cancer Lett 400:30-36 (2017) doi:10.1016/j.canlet.2017.04.030
* Kang C et al. The DNA damage response induces inflammation and senescence by inhibiting autophagy of GATA4. Science 349:aaa5612 (2015) doi:10.1126/science.aaa5612
* Cao X and Li M. A New Pathway for Senescence Regulation. Genomics Proteomics Bioinformatics 13:333-5 (2015) doi:10.1016/j.gpb.2015.11.002
* Gire V and Dulic V. Senescence from G2 arrest, revisited. Cell Cycle 14:297-304 (2015) doi:10.1080/15384101.2014.1000134
* Mowla SN et al. Cellular senescence and aging: the role of B-MYB. Aging Cell 13:773-9 (2014) doi:10.1111/acel.12242
* Yao H et al. SIRT1 protects against emphysema via FOXO3-mediated reduction of premature senescence in mice. J Clin Invest 122:2032-45 (2012) doi:10.1172/JCI60132
* Hwang JW et al. Redox regulation of SIRT1 in inflammation and cellular senescence. Free Radic Biol Med 61:95-110 (2013) doi:10.1016/j.freeradbiomed.2013.03.015
